Complex: KLHDC10-Elongin C-Elongin B E3 ubiquitin ligase complex
Organism: Homo sapiens
Complex Portal accession: CPX-2223
Also called: CRL2(KLHDC10) complex; CBC(KLHDC10) complex

E3 ubiquitin ligase complex which targets degradation signals (degrons) within the C-termini of substrate proteins in a pathway termed destruction via C-end degrons (DesCEND). The C-degron is generally a motif of fewer than ten residues ending with -Ala-Gly, -Trp-Gly or -Pro-Gly and can be present in full-length proteins, truncated proteins or proteolytically cleaved forms. Ubiquitinates incompletely synthesized nascent peptide chains from stalled ribosomes

Properties: The cullin protein (CUL2) acts as an assembly factor that provides a scaffold for assembly of a RING box-domain protein (RBX1), the adaptor subunits (ELOB and ELOC) and a substrate receptor (KLHDC10) which in turn recognize specific substrate proteins for ubiquitination.

Gene Ontology: Cul2-RING ubiquitin ligase complex (GO:0031462); ubiquitin protein ligase activity (GO:0061630); ubiquitin-dependent protein catabolic process via the C-end degron rule pathway (GO:0140627); ribosome-associated ubiquitin-dependent protein catabolic process (GO:1990116)

Components:
- RBX1 (E3 ubiquitin-protein ligase RBX1, UniProt P62877)
- CUL2 (Cullin-2, UniProt Q13617)
- ELOC (Elongin-C, UniProt Q15369)
- ELOB (Elongin-B, UniProt Q15370)
- KLHDC10 (Kelch domain-containing protein 10, UniProt Q6PID8)

EC: 2.3.2.27
Evidence: biological system reconstruction evidence based on inference from background scientific knowledge used in manual assertion (ECO:0005547)
References: PMID 32627813, PMID 29779948, PMID 33909987, PMID 22649776